MNXR193725: Delta(24(24(1)))-sterol reductase

Reaction: fucosterol + H(+) + NADPH = NADP(+) + clionasterol
Mass and charge balanced.
EC numbers: 1.3.1.71 (Delta(24(24(1)))-sterol reductase)

The same reaction in each source database:
- MetaCyc RXN-22196: clionasterol + NADP+ <= fucosterol + NADPH + H+
